Text mining of the figure suggests these Homo sapiens genes: MPI, PMM2, GLC1P

Caption: Mannose and glucose metabolic pathway.
Paper: The Metabolic Origins of Mannose in Glycoproteins. Mie Ichikawa, et al. J Biol Chem. 2014 Mar 7;289(10):6751-6761. PMC3945336, F1
Pathway figure: Mannose and glucose metabolic pathway
